Outer membrane protein assembly factor BamA (bamA, b0177, UniProt P0A940)

Organism: Escherichia coli K-12 MG1655
General function: protein insertion into membrane
Specific function: Part of the outer membrane protein assembly complex, which is involved in assembly and insertion of beta-barrel proteins into the outer membrane. Constitutes, with BamD, the core component of the assembly machinery.Acts as a receptor for CdiA-EC93, the contact-dependent growth inhibition (CDI) effector of E.coli strain EC93; antibodies against extracellular epitopes decrease CDI. Its role in CDI is independent of the other Bam complex components (PubMed:18761695). Also acts as a receptor for CDI with CdiA from E.coli strain 536 / UPEC, which does not have the same mode of toxicity as CdiA from strain EC93 (PubMed:23469034, PubMed:23882017). Susceptibility to CdiA-EC93 is dependent on E.coli BamA; replacing BamA with the gene from S.typhimurium LT2, E.cloacae ATCC 13047 or D.dadantii 3937 renders cells resistant to CdiA-EC93. Cells with BamA from another bacteria no longer form CdiA-EC93-induced aggregates with EC93 cells. A chimera in which E.cloacae extracellular loops 6 and 7 are replaced with loops 6 and 7 from E.coli is susceptible to CdiA-EC93 and to CdiA-CT from strain 536 / UPEC (PubMed:23882017).

Gene Ontology
Function: Bam protein complex; cell adhesion; cell outer membrane; Gram-negative-bacterium-type cell outer membrane assembly; integral component of membrane; protein insertion into membrane